Target: POLR2A
Organism: Homo sapiens
Identifier: P24928
Protein name: DNA-directed RNA polymerase II subunit RPB1

Regulation collected from pathway and interaction resources:
CDK12 (Cyclin-dependent kinase 12) activates POLR2A [HPRD, PhosphoPoint, PhosphoSite, SIGNOR, iPTMnet; PMID 11683387, 10886368, 10958691, 10995388, 11425311, 12721286, 14517250, 14662762, 15125840, 16314842, 16641292, 16672643, 16735508, 17157258, 17259211, 17686863, 17956865, 18593926, 18757415, 20106982, 20434984, 20471949, 20550933, 20837538, 20880846, 21070967, 21159777, 21536667, 21596787, 21964340, 22012619, 22020438, 22053051, 22195966, 22509028, 23249733, 25470060, 25620562, 25910208, 26279188, 26527278, 26588990, 26593720, 26700805, 27058666, 27068475, 27099314, 28646117, 30587525]
CDK9 (Cyclin-dependent kinase 9) activates POLR2A [BioGRID, HINT, HPRD, PhosphoNetworks, PhosphoPoint, PhosphoSite, SIGNOR, SPIKE, Wang, iPTMnet, phosphoELM; PMID 12052871, 16735508, 8416977, 11278802, 12036313, 12591939, 12861003, 14580347, 14627702, 15009212, 15169877, 15328539, 15713661, 17234882, 18391197, 18566585, 20106982, 21030982, 22379099, 22592529, 23064645, 26659056, 34004147, 11575923, 14517250, 14662762, 10364292, 18066052, 18329373, 18644870, 20222012, 20226668, 25023704, 30135578, 24385927, 20932174]
CDK7 (Cyclin-dependent kinase 7) activates (majority of sources) or inhibits POLR2A [DIP, HINT, PhosphoSite, RLIMS-P, SIGNOR, SPIKE, iPTMnet, phosphoELM; PMID 16327805, 11278802, 15009212, 15282296, 15328539, 15530371, 18391197, 20106982, 22379099, 23064645, 33707221, 8692842, 18079403, 18079404, 19450536, 19901026, 20457598, 21331744, 22137580, 24662513, 25561469, 26748711, 26799765, 27197304, 14662762, 20932174]
CTDP1 (RNA polymerase II subunit A C-terminal domain phosphatase) acts on POLR2A [DEPOD, DOMINO, HINT, HPRD, SPIKE, Wang; PMID 12351650, 14576432, 12036313, 12591939, 14576433, 35271311, 9159119, 12560496]
GTF2F1 (General transcription factor IIF subunit 1) activates POLR2A [Cui2007, HINT, Wang; PMID 12591939, 27193682, 30415952, 31110295, 33707221, 35271311, 9159119]
CDK8 (Cyclin-dependent kinase 8) acts on POLR2A [HINT, HPRD, PhosphoPoint, iPTMnet; PMID 11278802, 15009212, 15328539, 22379099, 8700522, 9443979]
GTF2H1 (General transcription factor IIH subunit 1) activates POLR2A [BioGRID, HINT, SIGNOR, Wang; PMID 8934526, 15282296, 14662762, 24746699]
MAPK1 (Mitogen-activated protein kinase 1) inhibits POLR2A [BEL-Large-Corpus, PhosphoNetworks, PhosphoSite, SIGNOR, iPTMnet, phosphoELM; PMID 12721286, 14517250, 14662762, 15212693]
ABL1 (Tyrosine-protein kinase ABL1) acts on POLR2A [HPRD, PhosphoPoint, SPIKE; PMID 7533294, 20841568, 7504297]
ACTB (Actin, cytoplasmic 1) activates POLR2A [HINT, HPRD, Wang; PMID 10773068, 18710935, 435297]
CTDSP1 (Carboxy-terminal domain RNA polymerase II polypeptide A small phosphatase 1) activates POLR2A [DEPOD, HINT, HPRD, SIGNOR; PMID 12721286, 17157258, 22137580]
MAPK3 (Mitogen-activated protein kinase 3) inhibits POLR2A [PhosphoNetworks, PhosphoSite, SIGNOR, iPTMnet, phosphoELM; PMID 12721286, 14517250, 14662762]
RPAP2 (Putative RNA polymerase II subunit B1 CTD phosphatase RPAP2) activates POLR2A [DEPOD, HINT, SIGNOR; PMID 22137580, 24997600, 35271311]
BRD4 (Bromodomain-containing protein 4) activates POLR2A [HINT, PhosphoSite, SIGNOR, iPTMnet, phosphoELM; PMID 30554943, 22509028]
CCNH+CDK7+ERCC2+ERCC3+GTF2H1+GTF2H2+GTF2H2C+2+GTF2H3+GTF2H4+GTF2H5+MNAT1 complex activates (majority of sources) or inhibits POLR2A [SIGNOR; PMID 14662762, 24746699]
CCNT1+CCNT2+CDK9 complex activates POLR2A [SPIKE; PMID 10733565, 15514168]
CDK1 (Cyclin-dependent kinase 1) acts on POLR2A [HPRD, NetworKIN, PhosphoSite, iPTMnet, phosphoELM; PMID 17570479, 1899239]
INTS4 (Integrator complex subunit 4) activates POLR2A [HINT, SIGNOR; PMID 36869814, 16239144]
SSU72 (RNA polymerase II subunit A C-terminal domain phosphatase SSU72) activates POLR2A [DEPOD, Lit-BM-17, SIGNOR; PMID 15125841, 20861839]
ATR (Serine/threonine-protein kinase ATR) acts on POLR2A [SPIKE; PMID 17478428]
CARM1 (Histone-arginine methyltransferase CARM1) acts on POLR2A [dbPTM; PMID 21454787]
CCNH+CDK7+MNAT1 complex activates POLR2A [SPIKE; PMID 21466822]
CCNK+CDK12 complex activates POLR2A [SIGNOR; PMID 32917631]
CCNK+CDK13 complex activates POLR2A [SIGNOR; PMID 32917631]
CCNT1+CDK9 complex activates POLR2A [SIGNOR; PMID 32048991]
CDK13 (Cyclin-dependent kinase 13) activates POLR2A [PhosphoSite, SIGNOR, iPTMnet; PMID 32917631]
CDK2 (Cyclin-dependent kinase 2) acts on POLR2A [HPRD, NetworKIN, PhosphoSite, iPTMnet, phosphoELM; PMID 17570479]
CTDSP2 (Carboxy-terminal domain RNA polymerase II polypeptide A small phosphatase 2) acts on POLR2A [DEPOD; PMID 12721286]
CTDSPL2 (CTD small phosphatase-like protein 2) acts on POLR2A [DEPOD; PMID 17487459]
EYA1 (Protein phosphatase EYA1) acts on POLR2A [DEPOD; PMID 14628042]
EYA3 (Protein phosphatase EYA3) acts on POLR2A [DEPOD; PMID 14628042]
PHF3 (PHD finger protein 3) inhibits POLR2A [SIGNOR; PMID 34667177]
SMARCC2 (SWI/SNF complex subunit SMARCC2) activates POLR2A [SPIKE, Wang; PMID 16713569]
TAF1+TAF10+TAF11+TAF12+TAF13+TAF2+TAF3+TAF4+TAF5+TAF6+TAF7+TAF8+TAF9+TBP complex activates POLR2A [SIGNOR; PMID 27096372]
UBLCP1 (Ubiquitin-like domain-containing CTD phosphatase 1) acts on POLR2A [DEPOD; PMID 15883030]
WWP2 (NEDD4-like E3 ubiquitin-protein ligase WWP2) inhibits POLR2A [SIGNOR; PMID 31048545]
Signalling regulators without a cited paper, each activates POLR2A: ARID1A, CCNT1, CCNT2, ERCC2, ERCC3, GTF2H3, GTF2H4, NF1, SMARCA4, SMARCB1, SMARCC1, SMARCD1, SMARCE1 [Wang]; SMAD4 [Cui2007, Wang]
Signalling regulators without a cited paper, each acts on POLR2A: DYRK1A [PhosphoSite, iPTMnet]; PRKDC [PhosphoSite, iPTMnet, phosphoELM]
AR (Androgen receptor) regulates transcription of POLR2A [HTRIdb; PMID 20610535]
Phosphorylation at Thr1525 by CDK9 [PhosphoSite]
Phosphorylation at Thr1540 by CDK9 [PhosphoSite]
Dephosphorylation at Ser1616 by SSU72 [SIGNOR; PMID 15125841]; RPAP2 [SIGNOR; PMID 22137580]; CTDSP1 [SIGNOR; PMID 17157258]
Phosphorylation at Ser1616 by CDK9 [KEA, PhosphoNetworks, PhosphoSite, SIGNOR, phosphoELM; PMID 14517250, 14662762, 24385927]; CCNK [PhosphoSite, SIGNOR; PMID 32917631]; CDK12 [PhosphoSite, SIGNOR; PMID 32917631]; SSU72 [SIGNOR; PMID 15125841]; CDK13 [PhosphoSite, SIGNOR; PMID 32917631]; RPAP2 [SIGNOR; PMID 22137580]; CTDSP1 [SIGNOR; PMID 17157258]; BRD4 [PhosphoSite, SIGNOR, phosphoELM; PMID 22509028]; CDK1 [KEA; PMID 1899239]; CDK7 [PhosphoSite, phosphoELM]; PRKDC [PhosphoSite, phosphoELM]; DYRK1A [PhosphoSite]
Phosphorylation at Thr1618 by CDK9 [PhosphoSite]
Dephosphorylation at Ser1619 by SSU72 [SIGNOR; PMID 15125841]; RPAP2 [SIGNOR; PMID 22137580]; CTDSP1 [SIGNOR; PMID 22137580]
Phosphorylation at Ser1619 by MAPK1 [BEL-Large-Corpus, KEA, PhosphoNetworks, PhosphoSite, SIGNOR, phosphoELM; PMID 12721286, 14517250, 14662762, 15212693]; MAPK3 [KEA, PhosphoNetworks, PhosphoSite, SIGNOR, phosphoELM; PMID 12721286, 14517250, 14662762]; CDK7 [PhosphoSite, SIGNOR, phosphoELM; PMID 14662762, 24746699]; CCNH [SIGNOR; PMID 14662762, 24746699]; GTF2H2C+2 [SIGNOR; PMID 14662762, 24746699]; GTF2H3 [SIGNOR; PMID 14662762, 24746699]; GTF2H2 [SIGNOR; PMID 14662762, 24746699]; ERCC3 [SIGNOR; PMID 14662762, 24746699]; GTF2H5 [SIGNOR; PMID 14662762, 24746699]; GTF2H1 [SIGNOR; PMID 14662762, 24746699]; GTF2H4 [SIGNOR; PMID 14662762, 24746699]; MNAT1 [SIGNOR; PMID 14662762, 24746699]; ERCC2 [SIGNOR; PMID 14662762, 24746699]; SSU72 [SIGNOR; PMID 15125841]; RPAP2 [SIGNOR; PMID 22137580]; CTDSP1 [SIGNOR; PMID 22137580]; CDK1 [KEA; PMID 1899239]; CDK9 [PhosphoNetworks, PhosphoSite, phosphoELM]; CDK12 [PhosphoSite]; CDK13 [PhosphoSite]; DYRK1A [PhosphoSite]
Phosphorylation at Ser1621 by CDK9 [PhosphoSite]; CDK7 [PhosphoSite]; PRKDC [PhosphoSite]
Dephosphorylation at Ser1623 by SSU72 [SIGNOR; PMID 15125841]; RPAP2 [SIGNOR; PMID 22137580]; CTDSP1 [SIGNOR; PMID 22137580]
Phosphorylation at Ser1623 by CDK9 [SIGNOR; PMID 24385927]; CCNK [SIGNOR; PMID 32917631]; CDK12 [SIGNOR; PMID 32917631]; SSU72 [SIGNOR; PMID 15125841]; CDK13 [SIGNOR; PMID 32917631]; RPAP2 [SIGNOR; PMID 22137580]; CTDSP1 [SIGNOR; PMID 22137580]
Dephosphorylation at Ser1626 by SSU72 [SIGNOR; PMID 15125841]; RPAP2 [SIGNOR; PMID 22137580]; CTDSP1 [SIGNOR; PMID 22137580]
Phosphorylation at Ser1626 by CDK7 [SIGNOR; PMID 14662762, 24746699]; CCNH [SIGNOR; PMID 14662762, 24746699]; GTF2H2C+2 [SIGNOR; PMID 14662762, 24746699]; GTF2H3 [SIGNOR; PMID 14662762, 24746699]; GTF2H2 [SIGNOR; PMID 14662762, 24746699]; ERCC3 [SIGNOR; PMID 14662762, 24746699]; GTF2H5 [SIGNOR; PMID 14662762, 24746699]; GTF2H1 [SIGNOR; PMID 14662762, 24746699]; GTF2H4 [SIGNOR; PMID 14662762, 24746699]; MNAT1 [SIGNOR; PMID 14662762, 24746699]; ERCC2 [SIGNOR; PMID 14662762, 24746699]; MAPK3 [SIGNOR; PMID 14662762]; MAPK1 [SIGNOR; PMID 14662762]; SSU72 [SIGNOR; PMID 15125841]; RPAP2 [SIGNOR; PMID 22137580]; CTDSP1 [SIGNOR; PMID 22137580]
Dephosphorylation at Ser1644 by SSU72 [SIGNOR; PMID 15125841]; RPAP2 [SIGNOR; PMID 22137580]; CTDSP1 [SIGNOR; PMID 22137580]
Phosphorylation at Ser1644 by CDK9 [SIGNOR; PMID 24385927]; CCNK [SIGNOR; PMID 32917631]; CDK12 [SIGNOR; PMID 32917631]; SSU72 [SIGNOR; PMID 15125841]; CDK13 [SIGNOR; PMID 32917631]; RPAP2 [SIGNOR; PMID 22137580]; CTDSP1 [SIGNOR; PMID 22137580]
Dephosphorylation at Ser1647 by SSU72 [SIGNOR; PMID 15125841]; RPAP2 [SIGNOR; PMID 22137580]; CTDSP1 [SIGNOR; PMID 22137580]
Phosphorylation at Ser1647 by CDK7 [SIGNOR; PMID 14662762, 24746699]; CCNH [SIGNOR; PMID 14662762, 24746699]; GTF2H2C+2 [SIGNOR; PMID 14662762, 24746699]; GTF2H3 [SIGNOR; PMID 14662762, 24746699]; GTF2H2 [SIGNOR; PMID 14662762, 24746699]; ERCC3 [SIGNOR; PMID 14662762, 24746699]; GTF2H5 [SIGNOR; PMID 14662762, 24746699]; GTF2H1 [SIGNOR; PMID 14662762, 24746699]; GTF2H4 [SIGNOR; PMID 14662762, 24746699]; MNAT1 [SIGNOR; PMID 14662762, 24746699]; ERCC2 [SIGNOR; PMID 14662762, 24746699]; MAPK3 [SIGNOR; PMID 14662762]; MAPK1 [SIGNOR; PMID 14662762]; SSU72 [SIGNOR; PMID 15125841]; RPAP2 [SIGNOR; PMID 22137580]; CTDSP1 [SIGNOR; PMID 22137580]
Dephosphorylation at Ser1651 by SSU72 [SIGNOR; PMID 15125841]; RPAP2 [SIGNOR; PMID 22137580]; CTDSP1 [SIGNOR; PMID 22137580]
Phosphorylation at Ser1651 by CDK9 [SIGNOR; PMID 24385927]; CCNK [SIGNOR; PMID 32917631]; CDK12 [SIGNOR; PMID 32917631]; SSU72 [SIGNOR; PMID 15125841]; CDK13 [SIGNOR; PMID 32917631]; RPAP2 [SIGNOR; PMID 22137580]; CTDSP1 [SIGNOR; PMID 22137580]
Dephosphorylation at Ser1654 by SSU72 [SIGNOR; PMID 15125841]; RPAP2 [SIGNOR; PMID 22137580]; CTDSP1 [SIGNOR; PMID 22137580]
Phosphorylation at Ser1654 by CDK7 [SIGNOR; PMID 14662762, 24746699]; CCNH [SIGNOR; PMID 14662762, 24746699]; GTF2H2C+2 [SIGNOR; PMID 14662762, 24746699]; GTF2H3 [SIGNOR; PMID 14662762, 24746699]; GTF2H2 [SIGNOR; PMID 14662762, 24746699]; ERCC3 [SIGNOR; PMID 14662762, 24746699]; GTF2H5 [SIGNOR; PMID 14662762, 24746699]; GTF2H1 [SIGNOR; PMID 14662762, 24746699]; GTF2H4 [SIGNOR; PMID 14662762, 24746699]; MNAT1 [SIGNOR; PMID 14662762, 24746699]; ERCC2 [SIGNOR; PMID 14662762, 24746699]; MAPK3 [SIGNOR; PMID 14662762]; MAPK1 [SIGNOR; PMID 14662762]; SSU72 [SIGNOR; PMID 15125841]; RPAP2 [SIGNOR; PMID 22137580]; CTDSP1 [SIGNOR; PMID 22137580]
Dephosphorylation at Ser1665 by SSU72 [SIGNOR; PMID 15125841]; RPAP2 [SIGNOR; PMID 22137580]; CTDSP1 [SIGNOR; PMID 22137580]
Phosphorylation at Ser1665 by CDK9 [SIGNOR; PMID 24385927]; CCNK [SIGNOR; PMID 32917631]; CDK12 [SIGNOR; PMID 32917631]; SSU72 [SIGNOR; PMID 15125841]; CDK13 [SIGNOR; PMID 32917631]; RPAP2 [SIGNOR; PMID 22137580]; CTDSP1 [SIGNOR; PMID 22137580]
Dephosphorylation at Ser1668 by SSU72 [SIGNOR; PMID 15125841]; RPAP2 [SIGNOR; PMID 22137580]; CTDSP1 [SIGNOR; PMID 22137580]
Phosphorylation at Ser1668 by CDK7 [SIGNOR; PMID 14662762, 24746699]; CCNH [SIGNOR; PMID 14662762, 24746699]; GTF2H2C+2 [SIGNOR; PMID 14662762, 24746699]; GTF2H3 [SIGNOR; PMID 14662762, 24746699]; GTF2H2 [SIGNOR; PMID 14662762, 24746699]; ERCC3 [SIGNOR; PMID 14662762, 24746699]; GTF2H5 [SIGNOR; PMID 14662762, 24746699]; GTF2H1 [SIGNOR; PMID 14662762, 24746699]; GTF2H4 [SIGNOR; PMID 14662762, 24746699]; MNAT1 [SIGNOR; PMID 14662762, 24746699]; ERCC2 [SIGNOR; PMID 14662762, 24746699]; MAPK3 [SIGNOR; PMID 14662762]; MAPK1 [SIGNOR; PMID 14662762]; SSU72 [SIGNOR; PMID 15125841]; RPAP2 [SIGNOR; PMID 22137580]; CTDSP1 [SIGNOR; PMID 22137580]
Dephosphorylation at Ser1672 by SSU72 [SIGNOR; PMID 15125841]; RPAP2 [SIGNOR; PMID 22137580]; CTDSP1 [SIGNOR; PMID 22137580]
Phosphorylation at Ser1672 by CDK9 [SIGNOR; PMID 24385927]; CCNK [SIGNOR; PMID 32917631]; CDK12 [SIGNOR; PMID 32917631]; SSU72 [SIGNOR; PMID 15125841]; CDK13 [SIGNOR; PMID 32917631]; RPAP2 [SIGNOR; PMID 22137580]; CTDSP1 [SIGNOR; PMID 22137580]
Dephosphorylation at Ser1675 by SSU72 [SIGNOR; PMID 15125841]; RPAP2 [SIGNOR; PMID 22137580]; CTDSP1 [SIGNOR; PMID 22137580]
Phosphorylation at Ser1675 by CDK7 [SIGNOR; PMID 14662762, 24746699]; CCNH [SIGNOR; PMID 14662762, 24746699]; GTF2H2C+2 [SIGNOR; PMID 14662762, 24746699]; GTF2H3 [SIGNOR; PMID 14662762, 24746699]; GTF2H2 [SIGNOR; PMID 14662762, 24746699]; ERCC3 [SIGNOR; PMID 14662762, 24746699]; GTF2H5 [SIGNOR; PMID 14662762, 24746699]; GTF2H1 [SIGNOR; PMID 14662762, 24746699]; GTF2H4 [SIGNOR; PMID 14662762, 24746699]; MNAT1 [SIGNOR; PMID 14662762, 24746699]; ERCC2 [SIGNOR; PMID 14662762, 24746699]; MAPK3 [SIGNOR; PMID 14662762]; MAPK1 [SIGNOR; PMID 14662762]; SSU72 [SIGNOR; PMID 15125841]; RPAP2 [SIGNOR; PMID 22137580]; CTDSP1 [SIGNOR; PMID 22137580]
Dephosphorylation at Ser1693 by SSU72 [SIGNOR; PMID 15125841]; RPAP2 [SIGNOR; PMID 22137580]; CTDSP1 [SIGNOR; PMID 22137580]
Phosphorylation at Ser1693 by CDK9 [SIGNOR; PMID 24385927]; CCNK [SIGNOR; PMID 32917631]; CDK12 [SIGNOR; PMID 32917631]; SSU72 [SIGNOR; PMID 15125841]; CDK13 [SIGNOR; PMID 32917631]; RPAP2 [SIGNOR; PMID 22137580]; CTDSP1 [SIGNOR; PMID 22137580]
Dephosphorylation at Ser1696 by SSU72 [SIGNOR; PMID 15125841]; RPAP2 [SIGNOR; PMID 22137580]; CTDSP1 [SIGNOR; PMID 22137580]
Phosphorylation at Ser1696 by CDK7 [SIGNOR; PMID 14662762, 24746699]; CCNH [SIGNOR; PMID 14662762, 24746699]; GTF2H2C+2 [SIGNOR; PMID 14662762, 24746699]; GTF2H3 [SIGNOR; PMID 14662762, 24746699]; GTF2H2 [SIGNOR; PMID 14662762, 24746699]; ERCC3 [SIGNOR; PMID 14662762, 24746699]; GTF2H5 [SIGNOR; PMID 14662762, 24746699]; GTF2H1 [SIGNOR; PMID 14662762, 24746699]; GTF2H4 [SIGNOR; PMID 14662762, 24746699]; MNAT1 [SIGNOR; PMID 14662762, 24746699]; ERCC2 [SIGNOR; PMID 14662762, 24746699]; MAPK3 [SIGNOR; PMID 14662762]; MAPK1 [SIGNOR; PMID 14662762]; SSU72 [SIGNOR; PMID 15125841]; RPAP2 [SIGNOR; PMID 22137580]; CTDSP1 [SIGNOR; PMID 22137580]
Dephosphorylation at Ser1714 by SSU72 [SIGNOR; PMID 15125841]; RPAP2 [SIGNOR; PMID 22137580]; CTDSP1 [SIGNOR; PMID 22137580]
Phosphorylation at Ser1714 by CDK9 [SIGNOR; PMID 24385927]; CCNK [SIGNOR; PMID 32917631]; CDK12 [SIGNOR; PMID 32917631]; SSU72 [SIGNOR; PMID 15125841]; CDK13 [SIGNOR; PMID 32917631]; RPAP2 [SIGNOR; PMID 22137580]; CTDSP1 [SIGNOR; PMID 22137580]
Dephosphorylation at Ser1717 by SSU72 [SIGNOR; PMID 15125841]; RPAP2 [SIGNOR; PMID 22137580]; CTDSP1 [SIGNOR; PMID 22137580]
Phosphorylation at Ser1717 by CDK7 [SIGNOR; PMID 14662762, 24746699]; CCNH [SIGNOR; PMID 14662762, 24746699]; GTF2H2C+2 [SIGNOR; PMID 14662762, 24746699]; GTF2H3 [SIGNOR; PMID 14662762, 24746699]; GTF2H2 [SIGNOR; PMID 14662762, 24746699]; ERCC3 [SIGNOR; PMID 14662762, 24746699]; GTF2H5 [SIGNOR; PMID 14662762, 24746699]; GTF2H1 [SIGNOR; PMID 14662762, 24746699]; GTF2H4 [SIGNOR; PMID 14662762, 24746699]; MNAT1 [SIGNOR; PMID 14662762, 24746699]; ERCC2 [SIGNOR; PMID 14662762, 24746699]; MAPK3 [SIGNOR; PMID 14662762]; MAPK1 [SIGNOR; PMID 14662762]; SSU72 [SIGNOR; PMID 15125841]; RPAP2 [SIGNOR; PMID 22137580]; CTDSP1 [SIGNOR; PMID 22137580]
Dephosphorylation at Ser1721 by SSU72 [SIGNOR; PMID 15125841]; RPAP2 [SIGNOR; PMID 22137580]; CTDSP1 [SIGNOR; PMID 22137580]
Phosphorylation at Ser1721 by CDK9 [SIGNOR; PMID 24385927]; CCNK [SIGNOR; PMID 32917631]; CDK12 [SIGNOR; PMID 32917631]; SSU72 [SIGNOR; PMID 15125841]; CDK13 [SIGNOR; PMID 32917631]; RPAP2 [SIGNOR; PMID 22137580]; CTDSP1 [SIGNOR; PMID 22137580]
Dephosphorylation at Ser1724 by SSU72 [SIGNOR; PMID 15125841]; RPAP2 [SIGNOR; PMID 22137580]; CTDSP1 [SIGNOR; PMID 22137580]
Phosphorylation at Ser1724 by CDK7 [SIGNOR; PMID 14662762, 24746699]; CCNH [SIGNOR; PMID 14662762, 24746699]; GTF2H2C+2 [SIGNOR; PMID 14662762, 24746699]; GTF2H3 [SIGNOR; PMID 14662762, 24746699]; GTF2H2 [SIGNOR; PMID 14662762, 24746699]; ERCC3 [SIGNOR; PMID 14662762, 24746699]; GTF2H5 [SIGNOR; PMID 14662762, 24746699]; GTF2H1 [SIGNOR; PMID 14662762, 24746699]; GTF2H4 [SIGNOR; PMID 14662762, 24746699]; MNAT1 [SIGNOR; PMID 14662762, 24746699]; ERCC2 [SIGNOR; PMID 14662762, 24746699]; MAPK3 [SIGNOR; PMID 14662762]; MAPK1 [SIGNOR; PMID 14662762]; SSU72 [SIGNOR; PMID 15125841]; RPAP2 [SIGNOR; PMID 22137580]; CTDSP1 [SIGNOR; PMID 22137580]
Dephosphorylation at Ser1735 by SSU72 [SIGNOR; PMID 15125841]; RPAP2 [SIGNOR; PMID 22137580]; CTDSP1 [SIGNOR; PMID 22137580]
Phosphorylation at Ser1735 by CDK9 [SIGNOR; PMID 24385927]; CCNK [SIGNOR; PMID 32917631]; CDK12 [SIGNOR; PMID 32917631]; SSU72 [SIGNOR; PMID 15125841]; CDK13 [SIGNOR; PMID 32917631]; RPAP2 [SIGNOR; PMID 22137580]; CTDSP1 [SIGNOR; PMID 22137580]
Dephosphorylation at Ser1738 by SSU72 [SIGNOR; PMID 15125841]; RPAP2 [SIGNOR; PMID 22137580]; CTDSP1 [SIGNOR; PMID 22137580]
Phosphorylation at Ser1738 by CDK7 [SIGNOR; PMID 14662762, 24746699]; CCNH [SIGNOR; PMID 14662762, 24746699]; GTF2H2C+2 [SIGNOR; PMID 14662762, 24746699]; GTF2H3 [SIGNOR; PMID 14662762, 24746699]; GTF2H2 [SIGNOR; PMID 14662762, 24746699]; ERCC3 [SIGNOR; PMID 14662762, 24746699]; GTF2H5 [SIGNOR; PMID 14662762, 24746699]; GTF2H1 [SIGNOR; PMID 14662762, 24746699]; GTF2H4 [SIGNOR; PMID 14662762, 24746699]; MNAT1 [SIGNOR; PMID 14662762, 24746699]; ERCC2 [SIGNOR; PMID 14662762, 24746699]; MAPK3 [SIGNOR; PMID 14662762]; MAPK1 [SIGNOR; PMID 14662762]; SSU72 [SIGNOR; PMID 15125841]; RPAP2 [SIGNOR; PMID 22137580]; CTDSP1 [SIGNOR; PMID 22137580]
Dephosphorylation at Ser1763 by SSU72 [SIGNOR; PMID 15125841]; RPAP2 [SIGNOR; PMID 22137580]; CTDSP1 [SIGNOR; PMID 22137580]
Phosphorylation at Ser1763 by CDK9 [SIGNOR; PMID 24385927]; CCNK [SIGNOR; PMID 32917631]; CDK12 [SIGNOR; PMID 32917631]; SSU72 [SIGNOR; PMID 15125841]; CDK13 [SIGNOR; PMID 32917631]; RPAP2 [SIGNOR; PMID 22137580]; CTDSP1 [SIGNOR; PMID 22137580]
Dephosphorylation at Ser1766 by SSU72 [SIGNOR; PMID 15125841]; RPAP2 [SIGNOR; PMID 22137580]; CTDSP1 [SIGNOR; PMID 22137580]
Phosphorylation at Ser1766 by CDK7 [SIGNOR; PMID 14662762, 24746699]; CCNH [SIGNOR; PMID 14662762, 24746699]; GTF2H2C+2 [SIGNOR; PMID 14662762, 24746699]; GTF2H3 [SIGNOR; PMID 14662762, 24746699]; GTF2H2 [SIGNOR; PMID 14662762, 24746699]; ERCC3 [SIGNOR; PMID 14662762, 24746699]; GTF2H5 [SIGNOR; PMID 14662762, 24746699]; GTF2H1 [SIGNOR; PMID 14662762, 24746699]; GTF2H4 [SIGNOR; PMID 14662762, 24746699]; MNAT1 [SIGNOR; PMID 14662762, 24746699]; ERCC2 [SIGNOR; PMID 14662762, 24746699]; MAPK3 [SIGNOR; PMID 14662762]; MAPK1 [SIGNOR; PMID 14662762]; SSU72 [SIGNOR; PMID 15125841]; RPAP2 [SIGNOR; PMID 22137580]; CTDSP1 [SIGNOR; PMID 22137580]
Dephosphorylation at Ser1784 by SSU72 [SIGNOR; PMID 15125841]; RPAP2 [SIGNOR; PMID 22137580]; CTDSP1 [SIGNOR; PMID 22137580]
Phosphorylation at Ser1784 by CDK9 [SIGNOR; PMID 24385927]; CCNK [SIGNOR; PMID 32917631]; CDK12 [SIGNOR; PMID 32917631]; SSU72 [SIGNOR; PMID 15125841]; CDK13 [SIGNOR; PMID 32917631]; RPAP2 [SIGNOR; PMID 22137580]; CTDSP1 [SIGNOR; PMID 22137580]
Dephosphorylation at Ser1787 by SSU72 [SIGNOR; PMID 15125841]; RPAP2 [SIGNOR; PMID 22137580]; CTDSP1 [SIGNOR; PMID 22137580]
Phosphorylation at Ser1787 by CDK7 [SIGNOR; PMID 14662762, 24746699]; CCNH [SIGNOR; PMID 14662762, 24746699]; GTF2H2C+2 [SIGNOR; PMID 14662762, 24746699]; GTF2H3 [SIGNOR; PMID 14662762, 24746699]; GTF2H2 [SIGNOR; PMID 14662762, 24746699]; ERCC3 [SIGNOR; PMID 14662762, 24746699]; GTF2H5 [SIGNOR; PMID 14662762, 24746699]; GTF2H1 [SIGNOR; PMID 14662762, 24746699]; GTF2H4 [SIGNOR; PMID 14662762, 24746699]; MNAT1 [SIGNOR; PMID 14662762, 24746699]; ERCC2 [SIGNOR; PMID 14662762, 24746699]; MAPK3 [SIGNOR; PMID 14662762]; MAPK1 [SIGNOR; PMID 14662762]; SSU72 [SIGNOR; PMID 15125841]; RPAP2 [SIGNOR; PMID 22137580]; CTDSP1 [SIGNOR; PMID 22137580]
Methylation at Arg1810 by CARM1 [dbPTM; PMID 21454787]
Phosphorylation at Ser1861 by CDK12 [SIGNOR; PMID 22012619, 32917631]; CDK9 [PhosphoNetworks, SIGNOR; PMID 24385927]; CCNK [SIGNOR; PMID 32917631]; CDK13 [SIGNOR; PMID 32917631]
Phosphorylation at Ser1864 by CDK7 [SIGNOR; PMID 14662762, 24746699]; CCNH [SIGNOR; PMID 14662762, 24746699]; GTF2H2C+2 [SIGNOR; PMID 14662762, 24746699]; GTF2H3 [SIGNOR; PMID 14662762, 24746699]; GTF2H2 [SIGNOR; PMID 14662762, 24746699]; ERCC3 [SIGNOR; PMID 14662762, 24746699]; GTF2H5 [SIGNOR; PMID 14662762, 24746699]; GTF2H1 [SIGNOR; PMID 14662762, 24746699]; GTF2H4 [SIGNOR; PMID 14662762, 24746699]; MNAT1 [SIGNOR; PMID 14662762, 24746699]; ERCC2 [SIGNOR; PMID 14662762, 24746699]; MAPK3 [PhosphoNetworks, SIGNOR; PMID 14662762]; MAPK1 [PhosphoNetworks, SIGNOR; PMID 14662762]
Phosphorylation at Ser1868 by CDK12 [SIGNOR; PMID 22012619, 32917631]; CDK9 [PhosphoNetworks, SIGNOR; PMID 24385927]; CCNK [SIGNOR; PMID 32917631]; CDK13 [SIGNOR; PMID 32917631]
Phosphorylation at Ser1871 by CDK7 [SIGNOR; PMID 14662762, 24746699]; CCNH [SIGNOR; PMID 14662762, 24746699]; GTF2H2C+2 [SIGNOR; PMID 14662762, 24746699]; GTF2H3 [SIGNOR; PMID 14662762, 24746699]; GTF2H2 [SIGNOR; PMID 14662762, 24746699]; ERCC3 [SIGNOR; PMID 14662762, 24746699]; GTF2H5 [SIGNOR; PMID 14662762, 24746699]; GTF2H1 [SIGNOR; PMID 14662762, 24746699]; GTF2H4 [SIGNOR; PMID 14662762, 24746699]; MNAT1 [SIGNOR; PMID 14662762, 24746699]; ERCC2 [SIGNOR; PMID 14662762, 24746699]; MAPK3 [SIGNOR; PMID 14662762]; MAPK1 [SIGNOR; PMID 14662762]
Phosphorylation at Ser1875 by CDK12 [SIGNOR; PMID 22012619, 32917631]; CDK9 [PhosphoNetworks, SIGNOR; PMID 24385927]; CCNK [SIGNOR; PMID 32917631]; CDK13 [SIGNOR; PMID 32917631]
Phosphorylation at Ser1878 by CDK12 [SIGNOR; PMID 22012619, 32917631]; CDK9 [PhosphoNetworks, SIGNOR; PMID 24385927]; CCNK [SIGNOR; PMID 32917631]; CDK13 [SIGNOR; PMID 32917631]; CDK7 [PhosphoSite, RLIMS-P; PMID 27197304]
Phosphorylation at Ser1882 by CCNK [SIGNOR; PMID 22012619, 32917631]; CDK12 [SIGNOR; PMID 22012619, 32917631]; CDK7 [SIGNOR; PMID 14662762, 24746699]; CCNH [SIGNOR; PMID 14662762, 24746699]; GTF2H2C+2 [SIGNOR; PMID 14662762, 24746699]; GTF2H3 [SIGNOR; PMID 14662762, 24746699]; GTF2H2 [SIGNOR; PMID 14662762, 24746699]; ERCC3 [SIGNOR; PMID 14662762, 24746699]; GTF2H5 [SIGNOR; PMID 14662762, 24746699]; GTF2H1 [SIGNOR; PMID 14662762, 24746699]; GTF2H4 [SIGNOR; PMID 14662762, 24746699]; MNAT1 [SIGNOR; PMID 14662762, 24746699]; ERCC2 [SIGNOR; PMID 14662762, 24746699]; MAPK3 [PhosphoNetworks, SIGNOR; PMID 14662762]; MAPK1 [PhosphoNetworks, SIGNOR; PMID 14662762]; CDK9 [PhosphoNetworks, SIGNOR; PMID 24385927]; CDK13 [SIGNOR; PMID 32917631]; CDK2 [HPRD, PhosphoSite]
Phosphorylation at Thr1884 by CDK2 [HPRD, PhosphoSite]
Phosphorylation at Thr1885 by CDK2 [HPRD, PhosphoSite, phosphoELM]
Phosphorylation at Ser1889 by CDK12 [SIGNOR; PMID 22012619, 32917631]; CDK9 [PhosphoNetworks, SIGNOR; PMID 24385927]; CCNK [SIGNOR; PMID 32917631]; CDK13 [SIGNOR; PMID 32917631]
Phosphorylation at Ser1892 by CDK7 [SIGNOR; PMID 14662762, 24746699]; CCNH [SIGNOR; PMID 14662762, 24746699]; GTF2H2C+2 [SIGNOR; PMID 14662762, 24746699]; GTF2H3 [SIGNOR; PMID 14662762, 24746699]; GTF2H2 [SIGNOR; PMID 14662762, 24746699]; ERCC3 [SIGNOR; PMID 14662762, 24746699]; GTF2H5 [SIGNOR; PMID 14662762, 24746699]; GTF2H1 [SIGNOR; PMID 14662762, 24746699]; GTF2H4 [SIGNOR; PMID 14662762, 24746699]; MNAT1 [SIGNOR; PMID 14662762, 24746699]; ERCC2 [SIGNOR; PMID 14662762, 24746699]; MAPK3 [PhosphoNetworks, SIGNOR; PMID 14662762]; MAPK1 [PhosphoNetworks, SIGNOR; PMID 14662762]
Phosphorylation at Ser1896 by CDK12 [SIGNOR; PMID 22012619, 32917631]; CDK9 [PhosphoNetworks, SIGNOR; PMID 24385927]; CCNK [SIGNOR; PMID 32917631]; CDK13 [SIGNOR; PMID 32917631]
Phosphorylation at Ser1899 by CDK7 [SIGNOR; PMID 14662762, 24746699]; CCNH [SIGNOR; PMID 14662762, 24746699]; GTF2H2C+2 [SIGNOR; PMID 14662762, 24746699]; GTF2H3 [SIGNOR; PMID 14662762, 24746699]; GTF2H2 [SIGNOR; PMID 14662762, 24746699]; ERCC3 [SIGNOR; PMID 14662762, 24746699]; GTF2H5 [SIGNOR; PMID 14662762, 24746699]; GTF2H1 [SIGNOR; PMID 14662762, 24746699]; GTF2H4 [SIGNOR; PMID 14662762, 24746699]; MNAT1 [SIGNOR; PMID 14662762, 24746699]; ERCC2 [SIGNOR; PMID 14662762, 24746699]; MAPK3 [PhosphoNetworks, SIGNOR; PMID 14662762]; MAPK1 [PhosphoNetworks, SIGNOR; PMID 14662762]
Phosphorylation at Ser1910 by CDK12 [SIGNOR; PMID 22012619, 32917631]; CDK9 [SIGNOR; PMID 24385927]; CCNK [SIGNOR; PMID 32917631]; CDK13 [SIGNOR; PMID 32917631]
Phosphorylation at Ser1913 by CDK7 [SIGNOR; PMID 14662762, 24746699]; CCNH [SIGNOR; PMID 14662762, 24746699]; GTF2H2C+2 [SIGNOR; PMID 14662762, 24746699]; GTF2H3 [SIGNOR; PMID 14662762, 24746699]; GTF2H2 [SIGNOR; PMID 14662762, 24746699]; ERCC3 [SIGNOR; PMID 14662762, 24746699]; GTF2H5 [SIGNOR; PMID 14662762, 24746699]; GTF2H1 [SIGNOR; PMID 14662762, 24746699]; GTF2H4 [SIGNOR; PMID 14662762, 24746699]; MNAT1 [SIGNOR; PMID 14662762, 24746699]; ERCC2 [SIGNOR; PMID 14662762, 24746699]; MAPK3 [PhosphoNetworks, SIGNOR; PMID 14662762]; MAPK1 [PhosphoNetworks, SIGNOR; PMID 14662762]
Phosphorylation at Thr1915 by CDK2 [HPRD, PhosphoSite, phosphoELM]
Phosphorylation at Ser1917 by CCNK [SIGNOR; PMID 22012619, 32917631]; CDK12 [SIGNOR; PMID 22012619, 32917631]; CDK9 [PhosphoNetworks, SIGNOR; PMID 24385927]; CDK13 [SIGNOR; PMID 32917631]; CDK2 [HPRD, PhosphoSite, phosphoELM]
Phosphorylation at Ser1920 by CDK7 [SIGNOR; PMID 14662762, 24746699]; CCNH [SIGNOR; PMID 14662762, 24746699]; GTF2H2C+2 [SIGNOR; PMID 14662762, 24746699]; GTF2H3 [SIGNOR; PMID 14662762, 24746699]; GTF2H2 [SIGNOR; PMID 14662762, 24746699]; ERCC3 [SIGNOR; PMID 14662762, 24746699]; GTF2H5 [SIGNOR; PMID 14662762, 24746699]; GTF2H1 [SIGNOR; PMID 14662762, 24746699]; GTF2H4 [SIGNOR; PMID 14662762, 24746699]; MNAT1 [SIGNOR; PMID 14662762, 24746699]; ERCC2 [SIGNOR; PMID 14662762, 24746699]; MAPK3 [PhosphoNetworks, SIGNOR; PMID 14662762]; MAPK1 [PhosphoNetworks, SIGNOR; PMID 14662762]; CDK1 [PhosphoSite, phosphoELM]
Phosphorylation at Ser1924 by CDK12 [SIGNOR; PMID 22012619, 32917631]; CDK9 [SIGNOR; PMID 24385927]; CCNK [SIGNOR; PMID 32917631]; CDK13 [SIGNOR; PMID 32917631]
Phosphorylation at Ser1927 by CDK7 [SIGNOR; PMID 14662762, 24746699]; CCNH [SIGNOR; PMID 14662762, 24746699]; GTF2H2C+2 [SIGNOR; PMID 14662762, 24746699]; GTF2H3 [SIGNOR; PMID 14662762, 24746699]; GTF2H2 [SIGNOR; PMID 14662762, 24746699]; ERCC3 [SIGNOR; PMID 14662762, 24746699]; GTF2H5 [SIGNOR; PMID 14662762, 24746699]; GTF2H1 [SIGNOR; PMID 14662762, 24746699]; GTF2H4 [SIGNOR; PMID 14662762, 24746699]; MNAT1 [SIGNOR; PMID 14662762, 24746699]; ERCC2 [SIGNOR; PMID 14662762, 24746699]; MAPK3 [SIGNOR; PMID 14662762]; MAPK1 [SIGNOR; PMID 14662762]
Phosphorylation at Ser1931 by CDK12 [SIGNOR; PMID 22012619, 32917631]; CDK9 [PhosphoNetworks, SIGNOR; PMID 24385927]; CCNK [SIGNOR; PMID 32917631]; CDK13 [SIGNOR; PMID 32917631]
Phosphorylation at Ser1934 by CDK7 [SIGNOR; PMID 14662762, 24746699]; CCNH [SIGNOR; PMID 14662762, 24746699]; GTF2H2C+2 [SIGNOR; PMID 14662762, 24746699]; GTF2H3 [SIGNOR; PMID 14662762, 24746699]; GTF2H2 [SIGNOR; PMID 14662762, 24746699]; ERCC3 [SIGNOR; PMID 14662762, 24746699]; GTF2H5 [SIGNOR; PMID 14662762, 24746699]; GTF2H1 [SIGNOR; PMID 14662762, 24746699]; GTF2H4 [SIGNOR; PMID 14662762, 24746699]; MNAT1 [SIGNOR; PMID 14662762, 24746699]; ERCC2 [SIGNOR; PMID 14662762, 24746699]; MAPK3 [PhosphoNetworks, SIGNOR; PMID 14662762]; MAPK1 [PhosphoNetworks, SIGNOR; PMID 14662762]; CDK1 [HPRD, PhosphoSite, phosphoELM]
Phosphorylation at Ser1941 by CCNK [SIGNOR; PMID 22012619, 32917631]; CDK12 [SIGNOR; PMID 22012619, 32917631]; CDK9 [SIGNOR; PMID 24385927]; CDK13 [SIGNOR; PMID 32917631]
Phosphorylation at Ser1944 by CDK7 [SIGNOR; PMID 14662762, 24746699]; CCNH [SIGNOR; PMID 14662762, 24746699]; GTF2H2C+2 [SIGNOR; PMID 14662762, 24746699]; GTF2H3 [SIGNOR; PMID 14662762, 24746699]; GTF2H2 [SIGNOR; PMID 14662762, 24746699]; ERCC3 [SIGNOR; PMID 14662762, 24746699]; GTF2H5 [SIGNOR; PMID 14662762, 24746699]; GTF2H1 [SIGNOR; PMID 14662762, 24746699]; GTF2H4 [SIGNOR; PMID 14662762, 24746699]; MNAT1 [SIGNOR; PMID 14662762, 24746699]; ERCC2 [SIGNOR; PMID 14662762, 24746699]; MAPK3 [SIGNOR; PMID 14662762]; MAPK1 [SIGNOR; PMID 14662762]
Phosphorylation at Ser1948 by CDK12 [SIGNOR; PMID 22012619, 32917631]; CDK9 [SIGNOR; PMID 24385927]; CCNK [SIGNOR; PMID 32917631]; CDK13 [SIGNOR; PMID 32917631]
Phosphorylation at Ser1951 by CDK7 [SIGNOR; PMID 14662762, 24746699]; CCNH [SIGNOR; PMID 14662762, 24746699]; GTF2H2C+2 [SIGNOR; PMID 14662762, 24746699]; GTF2H3 [SIGNOR; PMID 14662762, 24746699]; GTF2H2 [SIGNOR; PMID 14662762, 24746699]; ERCC3 [SIGNOR; PMID 14662762, 24746699]; GTF2H5 [SIGNOR; PMID 14662762, 24746699]; GTF2H1 [SIGNOR; PMID 14662762, 24746699]; GTF2H4 [SIGNOR; PMID 14662762, 24746699]; MNAT1 [SIGNOR; PMID 14662762, 24746699]; ERCC2 [SIGNOR; PMID 14662762, 24746699]; MAPK3 [SIGNOR; PMID 14662762]; MAPK1 [SIGNOR; PMID 14662762]
Binding partners, no direction known: ASB6 [HINT, HuRI, IntAct; PMID 33961781, 32296183]; BRCA1 [BioGRID, HINT, HPRD, SPIKE; PMID 12955082, 14506230, 27583302, 15886201, 29180510, 10725406, 16713569]; CDC73 [HINT, IntAct, SPIKE; PMID 15923622, 16024656, 26659056, 15632063]; CDC73+CTR9+LEO1+PAF1+SKIC8 [SPIKE; PMID 15632063]; CPSF1 [HINT, HPRD; PMID 9002523, 9311784]; CSTF1 [HINT, HPRD; PMID 11459828, 9002523]; DDX5 [HINT, IntAct; PMID 12527917, 17011493]; ERCC6 [BioGRID, HPRD, SPIKE; PMID 26620705, 9372911, 17145710]; ERCC6 [BioGRID, HPRD, SPIKE; PMID 26620705, 9372911, 17145710]; GAS1 [Cui2007, Wang]; GTF2B [HINT, HPRD, Wang; PMID 14963322, 27193682, 31110295, 33707221, 33795473, 35271311, 9159119]; GTF2E1 [HINT, Wang; PMID 27193682, 31110295, 33707221, 33795473, 7926747, 9159119]; GTF2F2 [BioGRID, Wang; PMID 3860504]; HNRNPF [HPRD, SPIKE; PMID 10620016, 16713569]; MED10 [HINT, SPIKE; PMID 15175163, 35271311, 17145710]; MED19 [HINT, SPIKE; PMID 15175163, 21729782, 33707221, 33961781, 35271311, 17145710]; MED21 [HINT, HPRD; PMID 35271311, 9710619]; MED26 [HINT, SPIKE; PMID 15175163, 21729782, 17145710]; MED29 [HINT, SPIKE; PMID 15175163, 35271311, 17145710]; MED9 [HINT, SPIKE; PMID 15175163, 35271311, 17145710]; NEDD4 [BioGRID, HINT; PMID 10490634, 16055720, 17996703]; NELFA [HINT, Wang; PMID 12612062, 26496610]; NELFCD [HINT, Wang; PMID 36869814]; PAF1 [BioGRID, HINT, IntAct; PMID 16491129, 15923622, 16024656, 20178742]; PCIF1 [HINT, HPRD; PMID 12565871, 26496610]; PIN1 [HINT, HPRD, SPIKE; PMID 10393805, 10932246, 16713569]; POLR2B [HINT, Wang; PMID 19240132, 27193682, 30190596, 31110295, 33707221, 33767390, 35271311]; POLR2C [HINT, HPRD, Wang; PMID 18562274, 19240132, 27193682, 30190596, 31110295, 33707221, 33767390, 35271311, 9201987]; POLR2D [HINT, HPRD, Wang; PMID 10567706, 33961781, 35271311]; POLR2E [HINT, HPRD, Wang; PMID 19240132, 27193682, 30190596, 31110295, 33707221, 33767390, 33961781, 35271311, 9201987]
Binding partners, no direction known: POLR2F [HINT, HPRD, Wang; PMID 19240132, 26496610, 27193682, 30190596, 31110295, 33707221, 33767390, 33961781, 35271311, 9201987]; POLR2G [HINT, HPRD, Wang; PMID 19240132, 26496610, 27193682, 30190596, 31110295, 33707221, 33767390, 33961781, 35271311, 9201987]; POLR2H [HINT, HPRD, Wang; PMID 19240132, 27193682, 30190596, 30349055, 31110295, 33707221, 33767390, 35271311, 9201987]; POLR2I [HINT, Wang; PMID 19240132, 27193682, 30190596, 31110295, 33707221, 33767390, 35271311]; POLR2J [HINT, Wang; PMID 19240132, 27193682, 30190596, 31110295, 33707221, 33767390, 33961781, 35271311]; POLR2K [HINT, Wang; PMID 35271311, 9201987]; POLR2L [HINT, HPRD, Wang; PMID 33961781, 9201987]; RECQL5 [BioGRID, DIP, HINT, IntAct, Lit-BM-17; PMID 21402780, 27502483, 18562274, 23748380, 20705653, 19270065]; RPRD1A [HINT, IntAct; PMID 24997600]; RPRD1B [HINT, IntAct, Lit-BM-17; PMID 22264791, 24997600, 33961781, 26186194]; SETD2 [SPIKE; PMID 12381723]; SMN1 [DIP, HPRD, IntAct; PMID 26700805, 11149922]; SUPT5H [BioGRID, HINT, HPRD, IntAct, Lit-BM-17, SPIKE; PMID 9450929, 10075709, 24814348, 26496610, 35271311, 36869814, 25416956, 10454543, 11940650, 18197258, 21880767]; TCEA1 [BioGRID, HINT, HPRD, IntAct, Lit-BM-17; PMID 12914699, 20178742, 20562857, 23748380, 27193682, 31110295, 9305922, 9765293, 16916636, 17643375]; TCERG1 [BioGRID, HPRD, Lit-BM-17; PMID 17218272, 10908677, 9315662]; TDRD3 [HINT, IntAct; PMID 23066109, 26700805]; WWOX [DOMINO, SPIKE; PMID 16055720]; XAB2 [HPRD, SPIKE; PMID 10944529, 16916636]; ZNF74 [HPRD, Lit-BM-17; PMID 11313019, 9346935]

Intercellular roles and location: intracellular